SynGO synapse annotation of Dnm1
GO-CAM causal activity model. Organism: Mus musculus.
Rationale: The authors use light microscopy to localize dynamin in mouse photoreceptor cells. The protein is found in the synaptic layers of the retina in close proximity to the synaptic ribbon, the release site in these neurons. Figure 2 uses standard confocal microscopy. Figure 4 uses immunogold electron microscopy to localize dynamin at the synaptic plasma membrane in proximity to the synaptic ribbon. 15/11/2017 Pim - For PMID:23785143 I allow annotation to term 'presynaptic endocytic zone' because the authors claim this as an experimental finding. The title states "A local, periactive zone endocytic machinery at photoreceptor synapses in close vicinity to synaptic ribbons". Experimental description: From legend to figure 2, "Distribution of dynamin in photoreceptor ribbon synapses.....thin sections of the mouse retina".

Annotated activities:
1. activity of Dnm1 [confocal microscopy, electron microscopy, immunodetection assay: PMID 23785143]
   occurs in: presynaptic endocytic zone membrane (part of photoreceptor ribbon synapse) [PMID 23785143]

Gene products: Dnm1